Category: Kinase
Organism: Homo sapiens
Source: UniProt keyword, keyword

Members (633):
AAK1, AATK, ABL1, ABL2, ACVR1, ACVR1B, ACVR1C, ACVR2A, ACVR2B, ACVRL1, ADCK1, ADCK2, ADCK5, ADK, ADPGK, AGK, AK1, AK2, AK3, AK4, AK5, AK6, AK7, AK8, AK9, AKT1, AKT2, AKT3, ALDH18A1, ALK, ALPK1, ALPK2, ALPK3, AMHR2, ANKK1, ARAF, ATM, ATR, AURKA, AURKB, AURKC, AXL, BAZ1B, BCKDK, BCR, BLK, BMP2K, BMPR1A, BMPR1B, BMPR2
BMX, BRAF, BRSK1, BRSK2, BTK, BUB1, BUB1B, CAMK1, CAMK1D, CAMK1G, CAMK2A, CAMK2B, CAMK2D, CAMK2G, CAMK4, CAMKK1, CAMKK2, CASK, CDC42BPA, CDC42BPB, CDC42BPG, CDC7, CDK1, CDK10, CDK11A, CDK11B, CDK12, CDK13, CDK14, CDK15, CDK16, CDK17, CDK18, CDK19, CDK2, CDK20, CDK3, CDK4, CDK5, CDK6, CDK7, CDK8, CDK9, CDKL1, CDKL2, CDKL3, CDKL4, CDKL5, CERK, CHEK1
CHEK2, CHKA, CHKB, CHUK, CIITA, CILK1, CIT, CKB, CKM, CKMT1A, CKMT2, CLK1, CLK2, CLK3, CLK4, CLP1, CMPK1, CMPK2, COASY, COQ8A, COQ8B, CSF1R, CSK, CSNK1A1, CSNK1A1L, CSNK1D, CSNK1E, CSNK1G1, CSNK1G2, CSNK1G3, CSNK2A1, CSNK2A2, CSNK2A3, DAPK1, DAPK2, DAPK3, DCAF1, DCK, DCLK1, DCLK2, DCLK3, DDR1, DDR2, DGKA, DGKB, DGKD, DGKE, DGKG, DGKH, DGKI
DGKK, DGKQ, DGKZ, DGUOK, DMPK, DOLK, DSTYK, DTYMK, DYRK1A, DYRK1B, DYRK2, DYRK3, DYRK4, EEF2K, EGFR, EIF2AK1, EIF2AK2, EIF2AK3, EIF2AK4, EPHA1, EPHA10, EPHA2, EPHA3, EPHA4, EPHA5, EPHA6, EPHA7, EPHA8, EPHB1, EPHB2, EPHB3, EPHB4, ERBB2, ERBB3, ERBB4, ERN1, ERN2, ETNK1, ETNK2, FAM20B, FAM20C, FASTK, FCSK, FER, FES, FGFR1, FGFR2, FGFR3, FGFR4, FGGY
FGR, FLT1, FLT3, FLT4, FN3K, FN3KRP, FRK, FYN, GAK, GALK1, GALK2, GCK, GK, GK2, GK3, GK5, GLYCTK, GNE, GRK1, GRK2, GRK3, GRK4, GRK5, GRK6, GRK7, GSK3A, GSK3B, GUK1, HASPIN, HCK, HIPK1, HIPK2, HIPK3, HIPK4, HK1, HK2, HK3, HKDC1, HUNK, HYKK, IDNK, IGF1R, IKBKB, IKBKE, INSR, INSRR, IP6K1, IP6K2, IP6K3, IPMK
IPPK, IRAK1, IRAK4, ITK, ITPK1, ITPKA, ITPKB, ITPKC, JAK1, JAK2, JAK3, KALRN, KDR, KHK, KIT, KSR1, KSR2, LATS1, LATS2, LCK, LIMK1, LIMK2, LMTK2, LMTK3, LRGUK, LRRK1, LRRK2, LTK, LYN, MAK, MAP2K1, MAP2K2, MAP2K3, MAP2K4, MAP2K5, MAP2K6, MAP2K7, MAP3K1, MAP3K10, MAP3K11, MAP3K12, MAP3K13, MAP3K14, MAP3K15, MAP3K19, MAP3K2, MAP3K20, MAP3K21, MAP3K3, MAP3K4
MAP3K5, MAP3K6, MAP3K7, MAP3K8, MAP3K9, MAP4K1, MAP4K2, MAP4K3, MAP4K4, MAP4K5, MAPK1, MAPK10, MAPK11, MAPK12, MAPK13, MAPK14, MAPK15, MAPK3, MAPK4, MAPK6, MAPK7, MAPK8, MAPK9, MAPKAPK2, MAPKAPK3, MAPKAPK5, MARK1, MARK2, MARK3, MARK4, MAST1, MAST2, MAST3, MAST4, MASTL, MATK, MELK, MERTK, MET, MINK1, MKNK1, MKNK2, MOK, MOS, MST1R, MTOR, MUSK, MVK, MYLK, MYLK2
MYLK3, MYLK4, MYO3A, MYO3B, NADK, NADK2, NAGK, NEK1, NEK10, NEK11, NEK2, NEK3, NEK4, NEK5, NEK6, NEK7, NEK8, NEK9, NIM1K, NLK, NME1, NME2, NME2P1, NME3, NME4, NME6, NME7, NMRK1, NMRK2, NOL9, NRK, NTRK1, NTRK2, NTRK3, NUAK1, NUAK2, OBSCN, OXSR1, PAK1, PAK2, PAK3, PAK4, PAK5, PAK6, PANK1, PANK2, PANK3, PAPSS1, PAPSS2, PASK
PBK, PCK1, PDGFRA, PDGFRB, PDIK1L, PDK1, PDK2, PDK3, PDK4, PDPK1, PDPK2P, PDXK, PFKFB1, PFKFB2, PFKFB3, PFKFB4, PFKL, PFKM, PFKP, PGK1, PGK2, PHKG1, PHKG2, PI4K2A, PI4K2B, PI4KA, PI4KAP2, PI4KB, PIK3C2A, PIK3C2B, PIK3C2G, PIK3C3, PIK3CA, PIK3CB, PIK3CD, PIK3CG, PIK3R4, PIKFYVE, PIM1, PIM2, PIM3, PINK1, PIP4K2A, PIP4K2B, PIP4K2C, PIP5K1A, PIP5K1B, PIP5K1C, PIP5KL1, PKDCC
PKLR, PKM, PKMYT1, PKN1, PKN2, PKN3, PLK1, PLK2, PLK3, PLK4, PMS2P1, PMS2P11, PMVK, PNCK, PNKP, POMK, PPIP5K1, PPIP5K2, PRKAA1, PRKAA2, PRKACA, PRKACB, PRKACG, PRKCA, PRKCB, PRKCD, PRKCE, PRKCG, PRKCH, PRKCI, PRKCQ, PRKCZ, PRKD1, PRKD2, PRKD3, PRKDC, PRKG1, PRKG2, PRKX, PRKY, PRP4K, PRPS1, PRPS1L1, PRPS2, PSKH1, PSKH2, PSTK, PTK2, PTK2B, PTK6
RAF1, RBKS, RET, RFK, RIOK1, RIOK2, RIOK3, RIPK1, RIPK2, RIPK3, RIPK4, ROCK1, ROCK2, ROR1, ROR2, ROS1, RPS6KA1, RPS6KA2, RPS6KA3, RPS6KA4, RPS6KA5, RPS6KA6, RPS6KB1, RPS6KB2, RPS6KC1, RPS6KL1, RSKR, RYK, SBK1, SBK2, SBK3, SEPHS1, SEPHS2, SGK1, SGK2, SGK3, SGMS1, SGMS2, SHPK, SIK1, SIK2, SIK3, SLK, SMG1, SNRK, SPEG, SPHK1, SPHK2, SRC, SRMS
SRPK1, SRPK2, SRPK3, STK10, STK11, STK16, STK17A, STK17B, STK24, STK25, STK26, STK3, STK31, STK32A, STK32B, STK32C, STK33, STK35, STK36, STK38, STK38L, STK39, STK4, STK40, STYK1, SYK, TAF1, TAOK1, TAOK2, TAOK3, TBK1, TEC, TEK, TESK1, TESK2, TGFBR1, TGFBR2, TIE1, TK1, TK2, TKFC, TLK1, TLK2, TNIK, TNK1, TNK2, TNNI3K, TP53RK, TPK1, TRIO
TRPM6, TRPM7, TSSK1B, TSSK2, TSSK3, TSSK4, TSSK6, TTBK1, TTBK2, TTK, TTN, TXK, TYK2, TYRO3, UCK1, UCK2, UCKL1, UHMK1, ULK1, ULK2, ULK3, ULK4, VRK1, VRK2, WEE1, WEE2, WNK1, WNK2, WNK3, WNK4, XYLB, YES1, ZAP70